Possible Homo sapiens genes, matched automatically to the figure's text: IL4, MIF, ARG1

Caption: Osthole inhibits macrophage activation in an experimental model of asthma (schematic). NF-κB/MIF exerts a significant role in IL-4-induced macrophage activation. The biological activities of macrophage include cell proliferation, cell migration and M2-type cytokines secrete. Osthole can effectively inhibit IL-4-mediated macrophage activation.
Paper: Osthole Attenuates Macrophage Activation in Experimental Asthma by Inhibitingthe NF-ĸB/MIF Signaling Pathway. Ruyi Li, et al. Front Pharmacol. 2021;12:572463. PMC8020258, F6
Pathway figure: Osthole inhibits macrophage activation in an experimental model of asthma (schematic)
